A compound

Properties:
  Formula: C6H12O6
  Exact mass: 180.0634
  Mol weight: 180.16

Reactions:
  this compound + NADH + H+ <=> Galactitol + NAD+ (R01093, EC 1.1.1.21)
  this compound + NAD+ <=> D-Galactono-1,4-lactone + NADH + H+ (R01094, EC 1.1.1.48)
  this compound + NADPH + H+ <=> Galactitol + NADP+ (R01095, EC 1.1.1.21)
  this compound + NADP+ <=> D-Galactono-1,5-lactone + NADPH + H+ (R01096, EC 1.1.1.120, 1.1.1.359)
  this compound + NADP+ <=> D-Galactono-1,4-lactone + NADPH + H+ (R01097, EC 1.1.1.120, 1.1.1.376)
  this compound + Oxygen + H2O <=> D-Galactonate + Hydrogen peroxide (R01098, EC 1.1.3.9)
  this compound + Oxygen <=> D-galacto-Hexodialdose + Hydrogen peroxide (R01099, EC 1.1.3.9)
  Melibiose + H2O <=> this compound + D-Glucose (R01101, EC 3.2.1.22)
  Raffinose + H2O <=> this compound + Sucrose (R01103, EC 3.2.1.22)
  3-beta-D-Galactosyl-sn-glycerol + H2O <=> this compound + Glycerol (R01104, EC 3.2.1.22)
  Galactan + H2O <=> this compound + Galactan (R01105, EC 3.2.1.23)
  alpha-D-Galactosyl-(1->3)-1D-myo-inositol + H2O <=> myo-Inositol + this compound (R01194, EC 3.2.1.22)
  Epimelibiose + H2O <=> D-Mannose + this compound (R01329, EC 3.2.1.22)
  Lactose + H2O <=> alpha-D-Glucose + this compound (R01678, EC 3.2.1.108, 3.2.1.23)
  Melibiitol + H2O <=> D-Sorbitol + this compound (R02926, EC 3.2.1.22)
  Lactosylceramide + H2O <=> Glucosylceramide + this compound (R03355, EC 3.2.1.23)
  Galactosylceramide + H2O <=> this compound + N-Acylsphingosine (R03617, EC 3.2.1.46, 3.2.1.62)
  alpha-D-Galactosyl-(1->4)-beta-D-galactosyl-(1->4)-beta-D-glucosyl-(1<->1)-ceramide + H2O <=> this compound + Lactosylceramide (R03618, EC 3.2.1.22, 3.2.1.47)
  Stachyose + H2O <=> Raffinose + this compound (R03634, EC 3.2.1.22)
  Digalactosylceramide + H2O <=> Galactosylceramide + this compound (R04019, EC 3.2.1.22)
  Digalactosyl-diacylglycerol + H2O <=> 1,2-Diacyl-3-beta-D-galactosyl-sn-glycerol + this compound (R04470, EC 3.2.1.22)
  D-Galactosyl-N-acetyl-D-galactosaminyl-(N-acetylneuraminyl)-D-galactosyl-D-glucosylceramide + H2O <=> N-Acetyl-D-galactosaminyl-(N-acetylneuraminyl)-D-galactosyl-D-glucosylceramide + this compound (R04633, EC 3.2.1.23)
  GA1 + H2O <=> GA2 + this compound (R05112, EC 3.2.1.23)
  D-Gal alpha 1->6D-Gal alpha 1->6D-Glucose + H2O <=> this compound + Melibiose (R05549, EC 3.2.1.22)
  H2O + Globotriaosylceramide <=> this compound + Lactosylceramide (R05961, EC 3.2.1.22, 3.2.1.47)
  Asialo-GM1 + H2O <=> GA2 + this compound (R05994, EC 3.2.1.23)
  GM1 + H2O <=> GM2 + this compound (R06010, EC 3.2.1.23)
  Raffinose + H2O <=> this compound + Sucrose (R06070, EC 3.2.1.22)
  Melibiose + H2O <=> this compound + D-Glucose (R06091, EC 3.2.1.22)
  Galactinol + H2O <=> myo-Inositol + this compound (R06093, EC 3.2.1.22)
  Galabiosylceramide + H2O <=> Galactosylceramide + this compound (R06094, EC 3.2.1.22)
  Manninotriose + H2O <=> this compound + Melibiose (R06096, EC 3.2.1.22)
  Lactose + H2O <=> alpha-D-Glucose + this compound (R06098, EC 3.2.1.108, 3.2.1.23)
  Lactosylceramide + H2O <=> Glucosylceramide + this compound (R06099, EC 3.2.1.23)
  Epimelibiose + H2O <=> D-Mannose + this compound (R06142, EC 3.2.1.22)
  Stachyose + H2O <=> Raffinose + this compound (R06152, EC 3.2.1.22)
  G10534(n+1) + H2O <=> this compound + G10534(n) (R06202, EC 3.2.1.23)
  G01977 + H2O <=> G13073 + this compound (R07807, EC 3.2.1.23)
  this compound + NAD+ <=> D-Galactono-1,5-lactone + NADH + H+ (R08544, EC 1.1.1.121, 1.1.1.359)
  this compound <=> alpha-D-Galactose (R10619, EC 5.1.3.3)
  alpha-D-Galactose 1-phosphate + H2O <=> this compound + Orthophosphate (R10622, EC 3.1.3.94)
  Protein N(pi)-phospho-L-histidine + this compound <=> Protein histidine + D-Galactose 6-phosphate (R11171, EC 2.7.1.204)
  beta-D-Glucosyl-(1->4)-D-galactose + Orthophosphate <=> D-Glucose 1-phosphate + this compound (R12979, EC 2.4.1.388)
  Solabiose + Orthophosphate <=> this compound + D-Glucose 1-phosphate (R13002, EC 2.4.1.389)
  Psychosine + H2O <=> this compound + Sphingosine (R13179, EC 3.2.1.46)
  this compound <=> D-Tagatose (R13545, EC 5.3.1.4)

Pathways:
  Galactose metabolism (map00052)
  Metabolic pathways (map01100)
  Bacterial chemotaxis (map02030)
  Phosphotransferase system (PTS) (map02060)
  Carbohydrate digestion and absorption (map04973)
  Mineral absorption (map04978)

Modules:
  Galactose degradation, Leloir pathway, galactose => alpha-D-glucose-1P (M00632)

Networks:
  Galactose degradation (nt06023)

Classification:
  Compounds with biological roles > Carbohydrates > Monosaccharides > Aldoses
  Nucleotide sugars [br08020.html] > Monosaccharides vs nucleotides

This compound is D-Galactose.
KEGG compound C00124
Also called: D-Galactopyranose

Comment:
  Galactose
  L-Galactose
  alpha-D-Galactose
  beta-D-Galactose

Cross-references:
  CAS: 59-23-4 10257-28-0
  PubChem: 3424
  ChEBI: 4139
  KNApSAcK: C00019681
  PDB-CCD: GAL[PDBj] GLA[PDBj]
  J-GLOBAL: J4.597G
